ATP:L-fucose 1-phosphotransferase
KEGG reaction R03161

Equation:
ATP + L-Fucose <=> ADP + L-Fucose 1-phosphate

Compounds:
* ATP (C00002, C10H16N5O13P3)
* ADP (C00008, C10H15N5O10P2)
* L-Fucose (C01019, C6H12O5)
* L-Fucose 1-phosphate (C02985, C6H13O8P)

Substrate-product pairs:
* ATP / ADP (RC00002)
* L-Fucose / L-Fucose 1-phosphate (RC00078)

Pathways:
* Fructose and mannose metabolism (map00051)
* Amino sugar and nucleotide sugar metabolism (map00520)
* Metabolic pathways (map01100)
* Biosynthesis of nucleotide sugars (map01250)

Modules:
* GDP-L-Fuc biosynthesis, L-Fuc => GDP-L-Fuc (M01001)

Enzymes:
* fucokinase (EC 2.7.1.52)

Orthologs:
* fucokinase (FUK, K05305): human FCSK
* fucokinase / fucose-1-phosphate guanylyltransferase (FKGP, fkp, K25314): Arabidopsis FKGP
* arabinokinase / fucokinase / arabinose-1-phosphate guanylyltransferase / fucose-1-phosphate guanylyltransferase (AFKP80, K25315)

Cross-references:
* RHEA: 13244
